An enzyme

Reaction
  UDP-glucose + isovitexin = UDP + isovitexin 2''-O-beta-D-glucoside

Reactions in KEGG
  UDP-glucose + Isovitexin <=> Isovitexin 2''-O-beta-D-glucoside + UDP (R03686)

Substrates
  UDP-glucose; isovitexin

Products
  UDP; isovitexin 2''-O-beta-D-glucoside

Pathways
  Flavone and flavonol biosynthesis (map00944)

The enzyme described above: isovitexin beta-glucosyltransferase
EC 2.4.1.106
Class: Transferases > Glycosyltransferases > Hexosyltransferases
Systematic name: UDP-glucose:isovitexin 2''-O-beta-D-glucosyltransferase
Also called: uridine diphosphoglucose-isovitexin 2''-glucosyltransferase

Comment
  Isovitexin is a flavonoid from petals of Silene alba.

History
  EC 2.4.1.106 created 1983

References
  Heinsbroek R et al. The 2''-O-glucosylation of vitexin and isovitexin in petals of Silene alba is catalysed by two dfferent enzymes. Phytochemistry 19:1935-1937 (1980)
